Ammelide
KEGG compound C08734
Also called: 2,4-Dihydroxy-6-amino-1,3,5-triazine

Properties:
  Formula: C3H4N4O2
  Exact mass: 128.0334
  Mol weight: 128.09

Reactions:
  2-Chloro-4-hydroxy-6-amino-1,3,5-triazine + H2O <=> Ammelide + Hydrochloric acid (R06966, EC 3.5.4.43)
  Ammelide + H2O <=> Cyanuric acid + Ammonia (R06967, EC 3.5.4.42)
  Ammeline + H2O <=> Ammelide + Ammonia (R06969, EC 3.5.4.45)

Pathways:
  Atrazine degradation (map00791)
  Microbial metabolism in diverse environments (map01120)

Cross-references:
  CAS: 645-93-2
  PubChem: 10927
  NIKKAJI: J9.461G
